MNXR201580: reaction in the MetaNetX namespace

Reaction: 3,3',5'-triiodo-L-thyronine [side 1] + an aromatic L-alpha-amino acid [side 2] = 3,3',5'-triiodo-L-thyronine [side 2] + an aromatic L-alpha-amino acid [side 1]
Mass and charge balanced. Transport between compartments.
Compounds:
- 3,3',5'-triiodo-L-thyronine (MNXM1102093; chebi:57261), C15H12I3NO4, charge 0, SMILES [NH3+][C@@H](CC1=CC(I)=C(OC2=CC(I)=C(O)C(I)=C2)C=C1)C(=O)[O-]
- an aromatic L-alpha-amino acid (MNXM152258; chebi:84824), C2H4NO2*, charge 0, SMILES [*][C@H]([NH3+])C(=O)[O-]

The same reaction in each source database:
- Rhea 71431: 3,3',5'-triiodo-L-thyronine(out) + an aromatic L-alpha-amino acid(in) = 3,3',5'-triiodo-L-thyronine(in) + an aromatic L-alpha-amino acid(out)
